Organism: Mycosarcoma maydis (Corn smut fungus) (Ustilago maydis)

Member: Dol-P-Glc:Glc(2)Man(9)GlcNAc(2)-PP-Dol alpha-1,2-glucosyltransferase, gene ALG10, UniProt Q4P2W6, EC 2.4.1.256
  an alpha-D-Glc-(1->3)-alpha-D-Glc-(1->3)-alpha-D-Man-(1->2)-alpha-D-Man-(1->2)-alpha-D-Man-(1->3)-[alpha-D-Man-(1->2)-alpha-D-Man-(1->3)-[alpha-D-Man-(1->2)-alpha-D-Man-(1->6)]-alpha-D-Man-(1->6)]-beta-D-Man-(1->4)-beta-D-GlcNAc-(1->4)-alpha-D-GlcNAc-diphospho-di-trans,poly-cis-dolichol + a di-trans,poly-cis-dolichyl beta-D-glucosyl phosphate => a alpha-D-Glc-(1->2)-alpha-D-Glc-(1->3)-alpha-D-Glc-(1->3)-alpha-D-Man-(1->2)-alpha-D-Man-(1->2)-alpha-D-Man-(1->3)-[alpha-D-Man-(1->2)-alpha-D-Man-(1->3)-[alpha-D-Man-(1->2)-alpha-D-Man-(1->6)]-alpha-D-Man-(1->6)]-beta-D-Man-(1->4)-beta-D-GlcNAc-(1->4)-alpha-D-GlcNAc-diphospho-di-trans,poly-cis-dolichol + a di-trans,poly-cis-dolichyl phosphate + H(+) [RHEA:29543]
  Location: Endoplasmic reticulum membrane; Multi-pass membrane protein
  Function: Dol-P-Glc:Glc(2)Man(9)GlcNAc(2)-PP-Dol alpha-1,2-glucosyltransferase that operates in the biosynthetic pathway of dolichol-linked oligosaccharides, the glycan precursors employed in protein asparagine (N)-glycosylation. The assembly of dolichol-linked oligosaccharides begins on the cytosolic side of the endoplasmic reticulum membrane and finishes in its lumen. The sequential addition of sugars to dolichol pyrophosphate produces dolichol-linked oligosaccharides containing fourteen sugars, including two GlcNAcs, nine mannoses and three glucoses. Once assembled, the oligosaccharide is transferred from the lipid to nascent proteins by oligosaccharyltransferases. In the lumen of the endoplasmic reticulum, adds the third and last glucose residue from dolichyl phosphate glucose (Dol-P-Glc) onto the lipid-linked oligosaccharide intermediate Glc(2)Man(9)GlcNAc(2)-PP-Dol to produce Glc(3)Man(9)GlcNAc(2)-PP-Dol.
  Evidence for the pathway: by similarity
Member: Dolichol-phosphate mannosyltransferase, gene DPM1, UniProt P54856, EC 2.4.1.83
  a di-trans,poly-cis-dolichyl phosphate + GDP-alpha-D-mannose = a di-trans,poly-cis-dolichyl beta-D-mannosyl phosphate + GDP [RHEA:21184]
  Cofactors: Mg(2+), Mn(2+), Ca(2+)
  Location: Endoplasmic reticulum membrane; Single-pass membrane protein
  Evidence for the pathway: by similarity

Pathway: protein glycosylation (protein modification) in Mycosarcoma maydis (Corn smut fungus) (Ustilago maydis).
